Pathway figure: Emerging roles of the bone morphogenetic protein pathway in cancer: potential therapeutic target for kinase inhibition
Paper: Emerging roles of the bone morphogenetic protein pathway in cancer: potential therapeutic target for kinase inhibition. Pawina Jiramongkolchai, et al. Biochem Soc Trans. ;44(4):1117-1134. PMC5483997, F1
Text mining of the figure suggests these Homo sapiens genes: SMURF2, SMURF1, SMAD5, SMAD1, SMAD6, SMAD4, RHO, ID1

Caption: Binding of the BMP ligand dimer to its type I and type II receptors forms the BMP transmembrane signalling complex. Within this complex, the type II receptor serine–threonine kinase phosphorylates and activates the type I receptor. The canonical signalling occurs when type I receptor serine–threonine kinase phosphorylates SMAD1/5/8, leading to the formation of the SMAD1/5/8–SMAD4 complex. The SMAD1/5/8–SMAD4 complex then translocates to the nucleus, where it activates the expression of BMP target genes such as Id1, −2 and −3. BMP signalling is regulated at multiple steps. Extracellular antagonists can complex with BMP ligand to prevent binding to its receptor. Smurf1/2 and SMAD6/7 can prevent phosphorylation of SMAD1/5/8 and binding to its co-factor SMAD4. Small molecule BMP inhibitors, such as dorsomorphin (DM) and DMH1, are competitive kinase inhibitors of BMP type I receptor. Inside the green insert are the non-canonical (SMAD-independent) signalling pathways, p38, LIMK, Rho and ROCK. Not shown are additional BMP pathway modulators such a co-receptors, which can modulate ligand-receptor binding affinity, and pseudoreceptors, which block receptor activation.
